# mediator of RNA polymerase II transcription subunit 18, fungi type
KEGG ortholog K15136
Symbol: SRB5, MED18

[Genes in model organisms]
  Saccharomyces cerevisiae (budding yeast): SRB5
